lpd-5, Protein LPD-5 (Caenorhabditis elegans)

Lipid-related gene in the LIPID MAPS Proteome Database (LMP008087). Gene ID 172037. UniProt Q9N4L8.

Synonyms: CELE_ZK973.10
GO function: oxidoreductase activity, acting on NAD(P)H (IEA)
GO process: electron transport chain (IEA); lipid storage (IMP)
Domains: NADH_UbQ_FeS_4_mit